Organism: Homo sapiens
Source: TRRUST v2
Content: regulatory links found by sentence-based text mining and checked by hand

Activated targets (11):
- FABP6 (fatty acid binding protein 6): PMID 10514450
- ABCB4 (ATP binding cassette subfamily B member 4): PMID 14527955
- INS (insulin): PMID 20060466
- STK11 (serine/threonine kinase 11): PMID 22265968
- NFKB1 (nuclear factor kappa B subunit 1): PMID 21364590
- RELA (RELA proto-oncogene, NF-kB subunit): PMID 21364590
- KRT13 (keratin 13): PMID 21619550
- SCARB1 (scavenger receptor class B member 1): PMID 20956002
- VEGFA (vascular endothelial growth factor A): PMID 21364590
- DCN (decorin): PMID 18514055
- NR1I2 (nuclear receptor subfamily 1 group I member 2): PMID 21476904

Repressed targets (4):
- ABCC4 (ATP binding cassette subfamily C member 4 (PEL blood group)): PMID 22291955
- CYP7A1 (cytochrome P450 family 7 subfamily A member 1): PMID 17135343
- EDN1 (endothelin 1): PMID 16357303
- UGT2B4 (UDP glucuronosyltransferase family 2 member B4): PMID 12806625

Targets, direction not stated (5):
- SLCO1B3 (solute carrier organic anion transporter family member 1B3): PMID 16741617
- HSD3B2 (hydroxy-delta-5-steroid dehydrogenase, 3 beta- and steroid delta-isomerase 2): PMID 19059462
- ABCB11 (ATP binding cassette subfamily B member 11): PMID 11387316
- KLF11 (KLF transcription factor 11): PMID 20060466
- PLTP (phospholipid transfer protein): PMID 10998425

Transcription factor: NR1H4 (nuclear receptor subfamily 1 group H member 4)
